MNXR206425: reaction in the MetaNetX namespace

Reaction: 2 S-adenosyl-L-homocysteine (MNXM1102167) + des-isoproylpropionic-acid-fluvastatin (MNXM1582992) + CoA (MNXM727276) = 2 S-adenosyl-L-methionine (MNXM1363767) + des-isoproylpropionic-acid-fluvastatin-CoA (MNXM1582993) + H2O (WATER)
Not balanced or not checked.

The same reaction in each source database:
- VMH PROFVShc: Water + 2 S-Adenosyl-L-methionine + des-isoproylpropionic-acid-fluvastatin-CoA => 2 h + 2 S-Adenosyl-L-homocysteine + Coenzyme A + des-isoproylpropionic-acid-fluvastatin
